Organism: Corynebacterium glutamicum (strain ATCC 13032 / DSM 20300 / JCM 1318 / BCRC 11384 / CCUG 27702 / LMG 3730 / NBRC 12168 / NCIMB 10025 / NRRL B-2784 / 534)

Sub-pathway: L-seryl-tRNA(Sec) from L-serine and tRNA(Sec)
Step 1 of 1: Serine--tRNA ligase, gene serS (Cgl2893), UniProt Q8NLP6, EC 6.1.1.11
  tRNA(Ser) + L-serine + ATP = L-seryl-tRNA(Ser) + AMP + diphosphate + H(+) [RHEA:12292]
  tRNA(Sec) + L-serine + ATP = L-seryl-tRNA(Sec) + AMP + diphosphate + H(+) [RHEA:42580]
  Location: Cytoplasm
  Function: Catalyzes the attachment of serine to tRNA(Ser). Is also able to aminoacylate tRNA(Sec) with serine, to form the misacylated tRNA L-seryl-tRNA(Sec), which will be further converted into selenocysteinyl-tRNA(Sec).
  Evidence for the pathway: by sequence model

Pathway: selenocysteinyl-tRNA(Sec) biosynthesis (aminoacyl-trna biosynthesis) in Corynebacterium glutamicum (strain ATCC 13032 / DSM 20300 / JCM 1318 / BCRC 11384 / CCUG 27702 / LMG 3730 / NBRC 12168 / NCIMB 10025 / NRRL B-2784 / 534).
